Text mining of the figure suggests these Homo sapiens genes: DCX, DAB1, NDEL1, VLDLR

Caption: Molecular pathway associated with neuronal migration. This diagram shows an outline of the molecular pathway required for neuronal migration. Extracellular reelin binds to the membrane-bound receptors APOER2 and VLDLR, which stimulate the intracellular signaling molecule DAB1. Phosphorylated DAB1 interacts with LIS1. CDK5, thought to act via a parallel but intersecting pathway, is activated by P35 and phosphorylates the microtubule stabilizer DCX and NDEL1. NDEL1 complexes with LIS1 and dynein, which act to sustain microtubule bundles and facilitate nuclear migration
Paper: Neuronal migration: unraveling the molecular pathway with humans, mice, and a fungus. David A. Keays. Mamm Genome. 2007 Jul;18(6-7):425-430. PMC1998879, F2
Pathway figure: Molecular pathway associated with neuronal migration
